MNXR160777: Phosphatidylinositol 3-phosphatase (18:2(9Z,12Z)/20:5(5Z,8Z,11Z,14Z,17Z))

Reaction: Phosphatidylinositol(18:2(9Z,12Z)/20:5(5Z,8Z,11Z,14Z,17Z)) (MNXM1093619) + phosphate (MNXM9) = 1-Phosphatidyl-1D-myo-inositol 3-phosphate(18:2(9Z,12Z)/20:5(5Z,8Z,11Z,14Z,17Z)) (MNXM1093639) + H2O (WATER)
Not balanced or not checked.
Compounds:
- Phosphatidylinositol(18:2(9Z,12Z)/20:5(5Z,8Z,11Z,14Z,17Z)) (MNXM1093619; biggM:pail182n6205n3)
- phosphate (MNXM9; chebi:43474), HO4P, charge -2, SMILES [H]OP(=O)([O-])[O-]
- 1-Phosphatidyl-1D-myo-inositol 3-phosphate(18:2(9Z,12Z)/20:5(5Z,8Z,11Z,14Z,17Z)) (MNXM1093639; biggM:pail3p182n6205n3)
- H2O (WATER; mnx:WATER), H2O, charge 0, SMILES [H]O[H]

The same reaction in each source database:
- BiGG PIP3P_LNA_EPA_c (Phosphatidylinositol 3-phosphatase (18:2(9Z,12Z)/20:5(5Z,8Z,11Z,14Z,17Z))): Phosphate + Phosphatidylinositol(18:2(9Z,12Z)/20:5(5Z,8Z,11Z,14Z,17Z)) = H2O H2O + 1-Phosphatidyl-1D-myo-inositol 3-phosphate(18:2(9Z,12Z)/20:5(5Z,8Z,11Z,14Z,17Z))
